Biomass synthesis in an organism that the file does not name
Subsystem of OptFlux repository model iAP358, a genome-scale metabolic model of an organism that the file does not name. It holds 12 reactions.

- ATP → ADP + phosphate in the cytoplasm. ATPm, no gene assigned.
- 4.3 lysophosphatidylglycerol + 4 monoglucosyl diacylglycerol + 30.3 diglucosyl diacylglycerol + 18.9 phosphatidylglycerol + 42.5 cardiolipin → 100 LIP in the cytoplasm. LIPass, no gene assigned.
- 4.201 PROT + 19 ATP + 0.032 LIP + 0.064 POLYS + 0.119 PG + 0.329 RNA + 0.074 DNA + 0.015 LTA → 19 ADP + BIOMASS + 19 phosphate in the cytoplasm. BIOMass, no gene assigned.
- 4.201 PROT + 0.032 LIP + 0.064 POLYS + 0.119 PG + 0.329 RNA + 0.074 DNA + 0.015 LTA → BIOMASS in the cytoplasm. BIOMass, no gene assigned.
- 4.201 PROT + 26 ATP + 0.032 LIP + 0.064 POLYS + 0.119 PG + 0.329 RNA + 0.074 DNA + 0.015 LTA → 26 ADP + BIOMASS + 26 phosphate in the cytoplasm. BIOMass, no gene assigned.
- 137.2 ATP + 32.3 dAMP + 32.3 dTMP + 17.7 dCMP + 17.7 dGMP → 137.2 ADP + 100 DNA + 100 diphosphate + 137.2 phosphate in the cytoplasm. DNAass, no gene assigned.
- 4.201 PROT + 0.064 POLYS + 0.119 PG + 0.329 RNA + 0.074 DNA + 0.015 LTA → BIOMASS in the cytoplasm. BIOMass, no gene assigned.
- 430.6 ATP + 8 L-alanine + 3.3 L-glutamate + 6.2 L-isoleucine + 2.7 L-tyrosine + 7 L-lysine + 1.7 L-tryptophan + 6 L-asparagine + 8.8 L-leucine + 7.4 L-valine + 4.2 L-arginine + 3.6 L-proline + 6.5 L-glutamine + 3.8 L-phenylalanine + 3.5 L-cysteine + 1.6 L-histidine + 2.7 L-aspartate + 2.5 L-methionine + 5.8 L-threonine + 5.2 L-serine + 9.4 glycine → 100 PROT + 430.6 ADP + 430.6 phosphate in the cytoplasm. PROTass, no gene assigned.
- 40 ATP + 20 CMP + 32.2 GMP + 26.2 AMP + 21.6 UMP → 40 ADP + 100 RNA + 100 diphosphate + 40 phosphate in the cytoplasm. RNAass, no gene assigned.
- 137.2 ATP + 32.3 dAMP + 32.3 dTMP + 17.7 dCMP + 17.7 dGMP → 137.2 ADP + 100 DNA + 137.2 phosphate in the cytoplasm. DNAass, no gene assigned.
- 40 ATP + 20 CMP + 32.2 GMP + 26.2 AMP + 21.6 UMP → 40 ADP + 100 RNA + 40 phosphate in the cytoplasm. RNAass, no gene assigned.
- 430.6 ATP + 8.6 L-alanine + 3.6 L-glutamate + 6.1 L-isoleucine + 2.7 L-tyrosine + 7.2 L-lysine + 1.7 L-tryptophan + 5.9 L-asparagine + 8.7 L-leucine + 7.2 L-valine + 4.1 L-arginine + 3.5 L-proline + 6.4 L-glutamine + 3.8 L-phenylalanine + 3.4 L-cysteine + 1.5 L-histidine + 3.1 L-aspartate + 2.5 L-methionine + 5.6 L-threonine + 5.1 L-serine + 9.2 glycine → 100 PROT + 430.6 ADP + 430.6 phosphate in the cytoplasm. PROTass, no gene assigned.